Curated chemical-gene interactions, Comparative Toxicogenomics Database
Organism: Homo sapiens

Interactions in context:
- Dichlorvos inhibits the reaction [[LCAT protein results in increased metabolism of the compound] which results in increased chemical synthesis of Cholesterol Esters] (PMID 4847537)
- Fenitrothion inhibits the reaction [[LCAT protein results in increased metabolism of the compound] which results in increased chemical synthesis of Cholesterol Esters] (PMID 4847537)
- LCAT protein results in increased metabolism of the compound (PMID 4847537)
- [LCAT protein results in increased metabolism of the compound] which results in increased chemical synthesis of Cholesterol Esters (PMID 4847537)
- Methyl Parathion inhibits the reaction [[LCAT protein results in increased metabolism of the compound] which results in increased chemical synthesis of Cholesterol Esters] (PMID 4847537)
- polyserine inhibits the reaction [[LCAT protein results in increased metabolism of the compound] which results in increased chemical synthesis of Cholesterol Esters] (PMID 4847537)

Compound: Lecithins (MeSH D054709)
